Organism: Arabidopsis thaliana
Source: PlantGSEA

Genes (22):
AT3G16560, AT1G69170, SPL15, AT5G38610, SPL10, SPL2, AT3G05165, AT4G36860, SPL4, SPL13A, TRM22, SPL11, AT3G28690, SPL9, ANAC087, BFN1, SPL13B, ABCD2, SPL5, CHX18, AT1G22000, AT2G03750

Gene set: BREAKFIELD_PREDICTED_XXX-MIR156HX1
Predicted targets of ath-miR156h according to Breakfield et al., Genome Research 2011.
Collection: other
